Arsenic (part 9 of 41)
Homo sapiens, Comparative Toxicogenomics Database, MeSH D001151

- [sodium arsenite results in increased abundance of Arsenic] which results in increased expression of CMC2 mRNA (PMID 39836092)
- [sodium arsenite results in increased abundance of Arsenic] which results in increased expression of CMSS1 mRNA (PMID 39836092)
- [sodium arsenite results in increased abundance of Arsenic] which results in decreased expression of CMTM3 mRNA (PMID 39836092)
- [sodium arsenate results in increased abundance of Arsenic] which results in increased expression of CMTM4 mRNA (PMID 32525701)
- [[sodium arsenite results in increased abundance of Arsenic] co-treated with [manganese chloride results in increased abundance of Manganese]] results in increased expression of CMTM6 mRNA (PMID 39836092)
- [sodium arsenite results in increased abundance of Arsenic] which results in increased expression of CMTM6 mRNA (PMID 39836092)
- [sodium arsenate results in increased abundance of Arsenic] which results in increased expression of CMTM7 mRNA (PMID 32525701)
- [[sodium arsenite results in increased abundance of Arsenic] co-treated with [manganese chloride results in increased abundance of Manganese]] results in increased expression of CMTM7 mRNA (PMID 39836092)
- [[sodium arsenite results in increased abundance of Arsenic] co-treated with [manganese chloride results in increased abundance of Manganese]] results in increased expression of CNEP1R1 mRNA (PMID 39836092)
- [sodium arsenate results in increased abundance of Arsenic] which results in decreased expression of CNFN mRNA (PMID 32525701)
- [sodium arsenite results in increased abundance of Arsenic] which results in increased expression of CNIH1 mRNA (PMID 39836092)
- [[sodium arsenite results in increased abundance of Arsenic] co-treated with [manganese chloride results in increased abundance of Manganese]] results in decreased expression of CNIH2 mRNA (PMID 39836092)
- [sodium arsenite results in increased abundance of Arsenic] which results in decreased expression of CNIH2 mRNA (PMID 39836092)
- [[sodium arsenite results in increased abundance of Arsenic] co-treated with [manganese chloride results in increased abundance of Manganese]] results in decreased expression of CNKSR2 mRNA (PMID 39836092)
- [sodium arsenite results in increased abundance of Arsenic] which results in decreased expression of CNKSR2 mRNA (PMID 39836092)
- [[sodium arsenite results in increased abundance of Arsenic] co-treated with [manganese chloride results in increased abundance of Manganese]] results in decreased expression of CNKSR3 mRNA (PMID 39836092)
- [sodium arsenite results in increased abundance of Arsenic] which results in decreased expression of CNKSR3 mRNA (PMID 39836092)
- [sodium arsenite results in increased abundance of Arsenic] which results in decreased expression of CNN1 mRNA (PMID 39836092)
- [sodium arsenite results in increased abundance of Arsenic] which results in increased expression of CNNM2 mRNA (PMID 39836092)
- [[sodium arsenite results in increased abundance of Arsenic] co-treated with [manganese chloride results in increased abundance of Manganese]] results in increased expression of CNNM4 mRNA (PMID 39836092)
- [sodium arsenite results in increased abundance of Arsenic] which results in increased expression of CNNM4 mRNA (PMID 39836092)
- [sodium arsenite results in increased abundance of Arsenic] which results in decreased expression of CNOT10 mRNA (PMID 39836092)
- [[sodium arsenite results in increased abundance of Arsenic] co-treated with [manganese chloride results in increased abundance of Manganese]] results in increased expression of CNOT11 mRNA (PMID 39836092)
- [sodium arsenite results in increased abundance of Arsenic] which results in increased expression of CNOT11 mRNA (PMID 39836092)
- [sodium arsenite results in increased abundance of Arsenic] which results in increased expression of CNOT4 mRNA (PMID 39836092)
- [sodium arsenite results in increased abundance of Arsenic] which results in decreased expression of CNOT6 mRNA (PMID 39836092)
- [sodium arsenite results in increased abundance of Arsenic] which results in increased expression of CNOT7 mRNA (PMID 39836092)
- [sodium arsenite results in increased abundance of Arsenic] which results in increased expression of CNPPD1 mRNA (PMID 39836092)
- [[sodium arsenite results in increased abundance of Arsenic] co-treated with [manganese chloride results in increased abundance of Manganese]] results in decreased expression of CNPY3 mRNA (PMID 39836092)
- [sodium arsenite results in increased abundance of Arsenic] which results in decreased expression of CNPY3 mRNA (PMID 39836092)
- [[sodium arsenite results in increased abundance of Arsenic] co-treated with [manganese chloride results in increased abundance of Manganese]] results in decreased expression of CNTLN mRNA (PMID 39836092)
- [sodium arsenite results in increased abundance of Arsenic] which results in decreased expression of CNTNAP1 mRNA (PMID 39836092)
- [sodium arsenate results in increased abundance of Arsenic] which results in increased expression of CNTNAP2 mRNA (PMID 32525701)
- [[sodium arsenite results in increased abundance of Arsenic] co-treated with [manganese chloride results in increased abundance of Manganese]] results in decreased expression of CNTNAP3 mRNA (PMID 39836092)
- [sodium arsenite results in increased abundance of Arsenic] which results in decreased expression of CNTNAP3 mRNA (PMID 39836092)
- [[sodium arsenite results in increased abundance of Arsenic] co-treated with [manganese chloride results in increased abundance of Manganese]] results in decreased expression of CNTNAP3B mRNA (PMID 39836092)
- [sodium arsenite results in increased abundance of Arsenic] which results in decreased expression of CNTNAP3B mRNA (PMID 39836092)
- [[sodium arsenite results in increased abundance of Arsenic] co-treated with [manganese chloride results in increased abundance of Manganese]] results in decreased expression of CNTROB mRNA (PMID 39836092)
- [sodium arsenite results in increased abundance of Arsenic] which results in decreased expression of CNTROB mRNA (PMID 39836092)
- [sodium arsenite results in increased abundance of Arsenic] which results in decreased expression of COA5 mRNA (PMID 39836092)
- [[sodium arsenite results in increased abundance of Arsenic] co-treated with [manganese chloride results in increased abundance of Manganese]] results in increased expression of COA6 mRNA (PMID 39836092)
- [sodium arsenite results in increased abundance of Arsenic] which results in increased expression of COA6 mRNA (PMID 39836092)
- [[sodium arsenite results in increased abundance of Arsenic] co-treated with [manganese chloride results in increased abundance of Manganese]] results in increased expression of COA7 mRNA (PMID 39836092)
- [sodium arsenite results in increased abundance of Arsenic] which results in increased expression of COA7 mRNA (PMID 39836092)
- [[sodium arsenite results in increased abundance of Arsenic] co-treated with [manganese chloride results in increased abundance of Manganese]] results in increased expression of COASY mRNA (PMID 39836092)
- [sodium arsenite results in increased abundance of Arsenic] which results in increased expression of COASY mRNA (PMID 39836092)
- [[sodium arsenite results in increased abundance of Arsenic] co-treated with [manganese chloride results in increased abundance of Manganese]] results in decreased expression of COG4 mRNA (PMID 39836092)
- [sodium arsenite results in increased abundance of Arsenic] which results in decreased expression of COG4 mRNA (PMID 39836092)
- [sodium arsenite results in increased abundance of Arsenic] which results in increased expression of COG6 mRNA (PMID 39836092)
- [[sodium arsenite results in increased abundance of Arsenic] co-treated with [manganese chloride results in increased abundance of Manganese]] results in decreased expression of COL12A1 mRNA (PMID 39836092)
- [sodium arsenite results in increased abundance of Arsenic] which results in decreased expression of COL12A1 mRNA (PMID 39836092)
- [2,2',4,4'-tetrabromodiphenyl ether co-treated with [sodium arsenite results in increased abundance of Arsenic]] results in increased expression of COL1A1 mRNA (PMID 39922519)
- [sodium arsenite results in increased abundance of Arsenic] which results in decreased expression of COL1A1 mRNA (PMID 39836092)
- [sodium arsenate results in increased abundance of Arsenic] which results in decreased expression of COL1A2 mRNA (PMID 32525701)
- [[sodium arsenite results in increased abundance of Arsenic] co-treated with [manganese chloride results in increased abundance of Manganese]] results in increased expression of COL4A1 mRNA (PMID 39836092)
- [sodium arsenite results in increased abundance of Arsenic] which results in decreased expression of COL5A1 mRNA (PMID 39836092)
- [sodium arsenate results in increased abundance of Arsenic] which results in decreased expression of COL5A2 mRNA (PMID 32525701)
- [[sodium arsenite results in increased abundance of Arsenic] co-treated with [manganese chloride results in increased abundance of Manganese]] results in decreased expression of COL6A3 mRNA (PMID 39836092)
- [sodium arsenite results in increased abundance of Arsenic] which results in decreased expression of COL6A3 mRNA (PMID 39836092)
- [sodium arsenate results in increased abundance of Arsenic] which results in decreased expression of COL8A1 mRNA (PMID 32525701)
- [sodium arsenate results in increased abundance of Arsenic] which results in decreased expression of COL8A2 mRNA (PMID 32525701)
- [[sodium arsenite results in increased abundance of Arsenic] co-treated with [manganese chloride results in increased abundance of Manganese]] results in decreased expression of COLEC12 mRNA (PMID 39836092)
- [sodium arsenite results in increased abundance of Arsenic] which results in decreased expression of COLEC12 mRNA (PMID 39836092)
- [Estradiol co-treated with [sodium arsenite results in increased abundance of Arsenic]] results in decreased expression of COMT protein (PMID 35747940)
- [sodium arsenate results in increased abundance of Arsenic] which results in decreased expression of COMTD1 mRNA (PMID 32525701)
- [sodium arsenite results in increased abundance of Arsenic] which results in increased expression of COPE mRNA (PMID 39836092)
- [[sodium arsenite results in increased abundance of Arsenic] co-treated with [manganese chloride results in increased abundance of Manganese]] results in increased expression of COPS2 mRNA (PMID 39836092)
- [sodium arsenite results in increased abundance of Arsenic] which results in decreased expression of COPS7B mRNA (PMID 39836092)
- [sodium arsenite results in increased abundance of Arsenic] which results in increased expression of COPS9 mRNA (PMID 39836092)
- [[sodium arsenite results in increased abundance of Arsenic] co-treated with [manganese chloride results in increased abundance of Manganese]] results in decreased expression of COQ10A mRNA (PMID 39836092)
- [sodium arsenite results in increased abundance of Arsenic] which results in decreased expression of COQ10A mRNA (PMID 39836092)
- [sodium arsenite results in increased abundance of Arsenic] which results in increased expression of COQ10B mRNA (PMID 39836092)
- [[sodium arsenite results in increased abundance of Arsenic] co-treated with [manganese chloride results in increased abundance of Manganese]] results in decreased expression of COQ2 mRNA (PMID 39836092)
- [sodium arsenite results in increased abundance of Arsenic] which results in decreased expression of COQ2 mRNA (PMID 39836092)
- [[sodium arsenite results in increased abundance of Arsenic] co-treated with [manganese chloride results in increased abundance of Manganese]] results in decreased expression of COQ7 mRNA (PMID 39836092)
- [[sodium arsenite results in increased abundance of Arsenic] co-treated with [manganese chloride results in increased abundance of Manganese]] results in decreased expression of CORO2A mRNA (PMID 39836092)
- [sodium arsenite results in increased abundance of Arsenic] which results in increased expression of COX17 mRNA (PMID 39836092)
- [arsenic trichloride results in increased abundance of Arsenic] which results in decreased expression of COX2 mRNA (PMID 35809665)
- [arsenic trichloride results in increased abundance of Arsenic] which results in decreased expression of COX3 mRNA (PMID 35809665)
- [arsenic trichloride results in increased abundance of Arsenic] which results in decreased expression of COX4I1P1 mRNA (PMID 35809665)
- COX5A gene SNP affects the susceptibility to Arsenic (PMID 29751399)
- [COX5A gene SNP affects the susceptibility to Arsenic] which affects the abundance of Arsenicals (PMID 29751399)
- [sodium arsenite results in increased abundance of Arsenic] which results in increased expression of COX6A1 mRNA (PMID 39836092)
- [sodium arsenite results in increased abundance of Arsenic] which results in increased expression of COX6B1 mRNA (PMID 39836092)
- [arsenic trichloride results in increased abundance of Arsenic] which results in decreased expression of COX7A2 mRNA (PMID 35809665)
- [Copper co-treated with [arsenic trichloride results in increased abundance of Arsenic]] results in decreased expression of COX7A2 mRNA (PMID 35809665)
- [arsenic trichloride results in increased abundance of Arsenic] which results in decreased expression of COXFA4 mRNA (PMID 35809665)
- [Copper co-treated with [arsenic trichloride results in increased abundance of Arsenic]] results in decreased expression of COXFA4 mRNA (PMID 35809665)
- [sodium arsenite results in increased abundance of Arsenic] which results in increased expression of COXFA4 mRNA (PMID 39836092)
- [sodium arsenate results in increased abundance of Arsenic] which results in decreased expression of COXFA4L3 mRNA (PMID 32525701)
- [[sodium arsenite results in increased abundance of Arsenic] co-treated with [manganese chloride results in increased abundance of Manganese]] results in decreased expression of CPA4 mRNA (PMID 39836092)
- [sodium arsenite results in increased abundance of Arsenic] which results in decreased expression of CPA4 mRNA (PMID 39836092)
- [sodium arsenite results in increased abundance of Arsenic] which results in decreased expression of CPAP mRNA (PMID 39836092)
- [sodium arsenite results in increased abundance of Arsenic] which results in decreased expression of CPD mRNA (PMID 39836092)
- [sodium arsenate results in increased abundance of Arsenic] which results in decreased expression of CPE mRNA (PMID 32525701)
- [sodium arsenite results in increased abundance of Arsenic] which results in increased expression of CPE mRNA (PMID 39836092)
- [sodium arsenite results in increased abundance of Arsenic] which results in increased expression of CPEB1 mRNA (PMID 39836092)
- [sodium arsenite results in increased abundance of Arsenic] which results in decreased expression of CPLANE1 mRNA (PMID 39836092)
- [[sodium arsenite results in increased abundance of Arsenic] co-treated with [manganese chloride results in increased abundance of Manganese]] results in increased expression of CPNE3 mRNA (PMID 39836092)
- [sodium arsenite results in increased abundance of Arsenic] which results in increased expression of CPNE3 mRNA (PMID 39836092)
- [sodium arsenate results in increased abundance of Arsenic] which results in increased expression of CPNE8 mRNA (PMID 32525701)
- [sodium arsenite results in increased abundance of Arsenic] which results in increased expression of CPNE8 mRNA (PMID 39836092)
- [[sodium arsenite results in increased abundance of Arsenic] co-treated with [manganese chloride results in increased abundance of Manganese]] results in decreased expression of CPOX mRNA (PMID 39836092)
- [sodium arsenite results in increased abundance of Arsenic] which results in decreased expression of CPT1A mRNA (PMID 39836092)
- [sodium arsenite results in increased abundance of Arsenic] which results in decreased expression of CPT1B mRNA (PMID 39836092)
- [[sodium arsenite results in increased abundance of Arsenic] co-treated with [manganese chloride results in increased abundance of Manganese]] results in decreased expression of CPT2 mRNA (PMID 39836092)
- [[sodium arsenite results in increased abundance of Arsenic] co-treated with [manganese chloride results in increased abundance of Manganese]] results in increased expression of CPTP mRNA (PMID 39836092)
- [sodium arsenite results in increased abundance of Arsenic] which results in increased expression of CPTP mRNA (PMID 39836092)
- [sodium arsenite results in increased abundance of Arsenic] which results in decreased expression of CPVL mRNA (PMID 39836092)
- [sodium arsenite results in increased abundance of Arsenic] which results in decreased expression of CPXM1 mRNA (PMID 39836092)
- [sodium arsenate results in increased abundance of Arsenic] which results in decreased expression of CRABP2 mRNA (PMID 32525701)
- [sodium arsenate results in increased abundance of Arsenic] which results in decreased expression of CRACDL mRNA (PMID 32525701)
- [[sodium arsenite results in increased abundance of Arsenic] co-treated with [manganese chloride results in increased abundance of Manganese]] results in increased expression of CRAMP1 mRNA (PMID 39836092)
- [sodium arsenite results in increased abundance of Arsenic] which results in decreased expression of CRAT mRNA (PMID 39836092)
- [sodium arsenite results in increased abundance of Arsenic] which results in increased expression of CRBN mRNA (PMID 39836092)
- [sodium arsenate results in increased abundance of Arsenic] which results in increased expression of CRCP mRNA (PMID 32525701)
- [sodium arsenite results in increased abundance of Arsenic] which results in increased expression of CREB3 mRNA (PMID 39836092)
- [[sodium arsenite results in increased abundance of Arsenic] co-treated with [manganese chloride results in increased abundance of Manganese]] results in increased expression of CREB5 mRNA (PMID 39836092)
- [sodium arsenite results in increased abundance of Arsenic] which results in increased expression of CREB5 mRNA (PMID 39836092)
- [sodium arsenate results in increased abundance of Arsenic] which results in increased expression of CREBRF mRNA (PMID 32525701)
- CREG1 mRNA results in increased susceptibility to Arsenic (PMID 17976673)
- [[sodium arsenite results in increased abundance of Arsenic] co-treated with [manganese chloride results in increased abundance of Manganese]] results in increased expression of CREG1 mRNA (PMID 39836092)
- [sodium arsenite results in increased abundance of Arsenic] which results in increased expression of CREG1 mRNA (PMID 39836092)
- [[sodium arsenite results in increased abundance of Arsenic] co-treated with [manganese chloride results in increased abundance of Manganese]] results in increased expression of CREM mRNA (PMID 39836092)
- [sodium arsenite results in increased abundance of Arsenic] which results in increased expression of CREM mRNA (PMID 39836092)
- [sodium arsenate results in increased abundance of Arsenic] which results in decreased expression of CRIP1 mRNA (PMID 32525701)
- [[sodium arsenite results in increased abundance of Arsenic] co-treated with [manganese chloride results in increased abundance of Manganese]] results in increased expression of CRIPT mRNA (PMID 39836092)
- [sodium arsenite results in increased abundance of Arsenic] which results in increased expression of CRIPT mRNA (PMID 39836092)
- [[sodium arsenite results in increased abundance of Arsenic] co-treated with [manganese chloride results in increased abundance of Manganese]] results in decreased expression of CRISPLD1 mRNA (PMID 39836092)
- [sodium arsenite results in increased abundance of Arsenic] which results in decreased expression of CRISPLD1 mRNA (PMID 39836092)
- [sodium arsenate results in increased abundance of Arsenic] which results in decreased expression of CRISPLD2 mRNA (PMID 32525701)
- [[sodium arsenite results in increased abundance of Arsenic] co-treated with [manganese chloride results in increased abundance of Manganese]] results in decreased expression of CRISPLD2 mRNA (PMID 39836092)
- [sodium arsenite results in increased abundance of Arsenic] which results in decreased expression of CRISPLD2 mRNA (PMID 39836092)
- [[sodium arsenite results in increased abundance of Arsenic] co-treated with [manganese chloride results in increased abundance of Manganese]] results in decreased expression of CRLF1 mRNA (PMID 39836092)
- [sodium arsenite results in increased abundance of Arsenic] which results in decreased expression of CRLF1 mRNA (PMID 39836092)
- [sodium arsenate results in increased abundance of Arsenic] which results in decreased expression of CRNDE mRNA (PMID 32525701)
- [sodium arsenate results in increased abundance of Arsenic] which results in decreased expression of CRNN mRNA (PMID 32525701)
- [[sodium arsenite results in increased abundance of Arsenic] co-treated with [manganese chloride results in increased abundance of Manganese]] results in increased expression of CROCC mRNA (PMID 39836092)
- [[sodium arsenite results in increased abundance of Arsenic] co-treated with [manganese chloride results in increased abundance of Manganese]] results in increased expression of CROT mRNA (PMID 39836092)
- [sodium arsenite results in increased abundance of Arsenic] which results in increased expression of CROT mRNA (PMID 39836092)
- [sodium arsenite results in increased abundance of Arsenic] which results in increased expression of CRTC1 mRNA (PMID 39836092)
- [sodium arsenite results in increased abundance of Arsenic] which results in increased expression of CRTC2 mRNA (PMID 39836092)
- [sodium arsenite results in increased abundance of Arsenic] which results in decreased expression of CRY1 mRNA (PMID 39836092)
- [[sodium arsenite results in increased abundance of Arsenic] co-treated with [manganese chloride results in increased abundance of Manganese]] results in increased expression of CRYGN mRNA (PMID 39836092)
- [[sodium arsenite results in increased abundance of Arsenic] co-treated with [manganese chloride results in increased abundance of Manganese]] results in decreased expression of CSAD mRNA (PMID 39836092)
- [sodium arsenite results in increased abundance of Arsenic] which results in decreased expression of CSAD mRNA (PMID 39836092)
- [[sodium arsenite results in increased abundance of Arsenic] co-treated with [manganese chloride results in increased abundance of Manganese]] results in increased expression of CSF1 mRNA (PMID 39836092)
- [sodium arsenite results in increased abundance of Arsenic] which results in increased expression of CSF1 mRNA (PMID 39836092)
- [sodium arsenate results in increased abundance of Arsenic] which results in increased expression of CSF2 mRNA (PMID 32525701)
- [sodium arsenate results in increased abundance of Arsenic] which results in increased expression of CSGALNACT2 mRNA (PMID 32525701)
- [[sodium arsenite results in increased abundance of Arsenic] co-treated with [manganese chloride results in increased abundance of Manganese]] results in increased expression of CSNK1E mRNA (PMID 39836092)
- [sodium arsenite results in increased abundance of Arsenic] which results in increased expression of CSNK1E mRNA (PMID 39836092)
- [[sodium arsenite results in increased abundance of Arsenic] co-treated with [manganese chloride results in increased abundance of Manganese]] results in increased expression of CSNK1G3 mRNA (PMID 39836092)
- [sodium arsenite results in increased abundance of Arsenic] which results in increased expression of CSNK1G3 mRNA (PMID 39836092)
- [sodium arsenite results in increased abundance of Arsenic] which results in decreased expression of CSPG4 mRNA (PMID 39836092)
- [[sodium arsenite results in increased abundance of Arsenic] co-treated with [manganese chloride results in increased abundance of Manganese]] results in increased expression of CSRNP2 mRNA (PMID 39836092)
- [sodium arsenite results in increased abundance of Arsenic] which results in increased expression of CSRNP2 mRNA (PMID 39836092)
- [sodium arsenate results in increased abundance of Arsenic] which results in increased expression of CSRP2 mRNA (PMID 32525701)
- [[sodium arsenite results in increased abundance of Arsenic] co-treated with [manganese chloride results in increased abundance of Manganese]] results in decreased expression of CSRP2 mRNA (PMID 39836092)
- [sodium arsenite results in increased abundance of Arsenic] which results in decreased expression of CSRP2 mRNA (PMID 39836092)
- [Metals, Heavy results in increased abundance of Arsenic] which results in increased secretion of CST3 protein (PMID 39357351)
- [sodium arsenate results in increased abundance of Arsenic] which results in decreased expression of CST6 mRNA (PMID 32525701)
- [[sodium arsenite results in increased abundance of Arsenic] co-treated with [manganese chloride results in increased abundance of Manganese]] results in increased expression of CSTF2 mRNA (PMID 39836092)
- [[sodium arsenite results in increased abundance of Arsenic] co-treated with [manganese chloride results in increased abundance of Manganese]] results in decreased expression of CSTPP1 mRNA (PMID 39836092)
- [sodium arsenite results in increased abundance of Arsenic] which results in decreased expression of CSTPP1 mRNA (PMID 39836092)
- [sodium arsenite results in increased abundance of Arsenic] which results in decreased expression of CTBP1-DT mRNA (PMID 39836092)
- [[sodium arsenite results in increased abundance of Arsenic] co-treated with [manganese chloride results in increased abundance of Manganese]] results in decreased expression of CTDNEP1 mRNA (PMID 39836092)
- [sodium arsenite results in increased abundance of Arsenic] which results in decreased expression of CTDNEP1 mRNA (PMID 39836092)
- [[sodium arsenite results in increased abundance of Arsenic] co-treated with [manganese chloride results in increased abundance of Manganese]] results in decreased expression of CTDSP1 mRNA (PMID 39836092)
- [sodium arsenite results in increased abundance of Arsenic] which results in decreased expression of CTDSP1 mRNA (PMID 39836092)
- [[sodium arsenite results in increased abundance of Arsenic] co-treated with [manganese chloride results in increased abundance of Manganese]] results in decreased expression of CTDSP2 mRNA (PMID 39836092)
- [sodium arsenite results in increased abundance of Arsenic] which results in decreased expression of CTDSP2 mRNA (PMID 39836092)
- [[sodium arsenite results in increased abundance of Arsenic] co-treated with [manganese chloride results in increased abundance of Manganese]] results in decreased expression of CTDSPL mRNA (PMID 39836092)
- [sodium arsenite results in increased abundance of Arsenic] which results in decreased expression of CTDSPL mRNA (PMID 39836092)
- [trichostatin A co-treated with Arsenic] results in increased expression of CTLA4 protein (PMID 32735129)
- [sodium arsenate results in increased abundance of Arsenic] which results in increased expression of CTNNAL1 mRNA (PMID 32525701)
- 2-(4-morpholinyl)-8-phenyl-4H-1-benzopyran-4-one inhibits the reaction [[sodium arsenite results in increased abundance of Arsenic] which results in decreased phosphorylation of and results in decreased ubiquitination of CTNNB1 protein] (PMID 39818140)
- 2-(4-morpholinyl)-8-phenyl-4H-1-benzopyran-4-one inhibits the reaction [[sodium arsenite results in increased abundance of Arsenic] which results in increased expression of and affects the localization of CTNNB1 protein] (PMID 39818140)
- [Arsenic co-treated with Estradiol] results in decreased expression of CTNNB1 mRNA (PMID 33047385)
- Arsenic results in increased expression of and results in increased activity of CTNNB1 protein (PMID 22552367)
- polyethylene glycol-superoxide dismutase inhibits the reaction [Arsenic results in increased expression of and results in increased activity of CTNNB1 protein] (PMID 22552367)
- [sodium arsenite results in increased abundance of Arsenic] promotes the reaction [CTNNB1 protein binds to TCF4 protein] (PMID 39818140)
- [sodium arsenite results in increased abundance of Arsenic] which results in decreased phosphorylation of and results in decreased ubiquitination of CTNNB1 protein (PMID 39818140)
- [sodium arsenite results in increased abundance of Arsenic] which results in increased expression of and affects the localization of CTNNB1 protein (PMID 39818140)
- [[sodium arsenite results in increased abundance of Arsenic] co-treated with [manganese chloride results in increased abundance of Manganese]] results in increased expression of CTNNBL1 mRNA (PMID 39836092)
- [sodium arsenite results in increased abundance of Arsenic] which results in decreased expression of CTNND1 mRNA (PMID 39836092)
- [sodium arsenite results in increased abundance of Arsenic] which results in decreased expression of CTPS1 mRNA (PMID 39836092)
- [sodium arsenate results in increased abundance of Arsenic] which results in increased expression of CTSB mRNA (PMID 32525701)
- [sodium arsenite results in increased abundance of Arsenic] which results in increased expression of CTSC mRNA (PMID 39836092)
- [[sodium arsenite results in increased abundance of Arsenic] co-treated with [manganese chloride results in increased abundance of Manganese]] results in increased expression of CTSD mRNA (PMID 39836092)
- [sodium arsenite results in increased abundance of Arsenic] which results in increased expression of CTSD mRNA (PMID 39836092)
- [Arsenic results in increased abundance of Cacodylic Acid] which affects the expression of CTSG mRNA (PMID 28793237)
- [[sodium arsenite results in increased abundance of Arsenic] co-treated with [manganese chloride results in increased abundance of Manganese]] results in increased expression of CTSL mRNA (PMID 39836092)
